One subsystem of OptFlux repository model iAbaylyiV4, a genome-scale metabolic model of Acinetobacter baylyi ADP1: 4 reactions and 4 genes.
The model file names no subsystems; reactions are grouped by the subsystem or pathway that their identifiers have in BiGG, VMH, KEGG or MetaCyc, so a group may be only a fragment of its pathway.

1. pyridoxine 5'-phosphate synthase
   1-deoxy-d-xylulose 5-phosphate + 1-amino-propan-2-one-3-phosphate <=> phosphate + pyridoxine-5'-phosphate + 2 h2o  (cytosol)
   Genes: pdxJ [ACIAD2577]

2. d-erythrose 4-phosphate dehydrogenase
   erythrose-4-phosphate + nad + h2o <=> erythronate-4-phosphate + nadh  (cytosol)
   Genes: ACIAD_RS05775 [ACIAD1255]

3. erythronate-4-phosphate dehydrogenase
   erythronate-4-phosphate + nad <=> nadh + 3-hydroxy-4-phospho-hydroxy-alpha-ketobutyrate  (cytosol)
   Genes: ACIAD_RS12125 [ACIAD2667]

4. phosphohydroxythreonine transaminase
   l-glutamate + 3-hydroxy-4-phospho-hydroxy-alpha-ketobutyrate <=> 2-oxoglutarate + phospho-hydroxy-threonine  (cytosol)
   Genes: serC [ACIAD2647]

Genes: serC, pdxJ, ACIAD_RS12125, ACIAD_RS05775

Subsystem: superpathway of pyridoxal 5'-phosphate biosynthesis and salvage